BioModels MODEL3632127506: Jablonsky2008_kinetic_model_of_dimeric_PSII (part 6 of 15)

Publication: PMID 18845578

This is a kinetic model of the dimeric photosystem II (PSII).
The model has partially based on the earlier model used for simulation of the flash-induced period-four damped oscillation of oxygen evolution and chlorophyll fluorescence (Jablonsky J and Lazar D (2008) Biophys J, 94: 2725-2736 pubmedID: 18178650 ). For short description of reactions and initial concentrations, see the notes in the model file. For explanation of the value of the rate constants, see: Lazar D (2003) J. theor. Biol. 220:469-503 pubmedID: 12623282 ; Jablonsky J and Lazar D, 2008 Biophys J, 94: 2725-2736 pubmedID: 18178650 and Jablonsky, Susila and Lazar, 2008, DOI: 10.1093/bioinformatics/btn530 pubmedID: 18845578 ).
In this model the hypothetic cooperation in the water splitting is considered as the cross-backward-oxidation of the P680 (in the PSII which is already in the S2-state) by [YZoxS1] (in the PSII in which the S1-S2 transition is not finished). The cooperation (between compartment1 = 1st PSII and compartment2 = 2nd PSII) is the best explanation of the second turnover of PSII induced by short flashes which is available now. We concluded that the double turnover of the PSII induced by short flashes is caused either by the cooperation in the water splitting or our knowledge of the main pathway of the electron transport through the PSII is incomplete and besides D1-Y161, other cofactor which enables oxidation of the special chlorophyll pair (P680), e.g., L-Y34, must be considered.
The oxygen signal in the model is defined as a maximum of the sum of concentrations of the model forms in the iS3Yp-state (handled in MATLAB). This version of model cannot be used for simulation of the chlorophyll fluorescence because for simplicity the reactions behind the loss of excited state are not considered.
The meaning of the particular letters in the model is as follows: P – P680 (special chlorophyll pair), H – pheophytin, A – QA (the first quinone electron acceptor), B – QB (the second quinone electron acceptor), PQ – oxidized plastoquinone molecules in the PQ pool, PQH – reduced and protonated PQ molecules in the PQ pool, Y/Yp – reduced/oxidized state of tyrosine 161-D1, YD/YDox – reduced/oxidized state of tyrosine 160-D2, Sn (n = 0, 1, 2, 3) – the S-states of oxygen evolving complex (OEC), iSn (n = 0, 1, 2, 3) – the intermediate S-states of OEC.
All reactions describing electron transport through PSII entered into the model are assumed to be first order reactions with respect to one reactant and are defined as mass action reactions. Cooperation between photosystem II within dimer in the water splitting is described by the second order kinetics. This approach shows that the second order kinetics used for description of oxidation of the tyrosine D1-Y161 in the multi-units PSII model can be in this case justified.
two compartments => two photosystems II connected by cooperation in the water splitting
initial conditions:
S1=100%,
YDox=89%
PHABm = 0.25
PHAB = 0.75
list of reactions (compartments 1 and 2):
R1-R144 ... excitation
R145- R180... charge separation_open
R181- R216... charge separation_closed
R217-R324 ... charge stabilisation
R325-R360 ... recombination PpHm (P680+pheophytin-)
R361-R396... recombination PpAm (P680+QA-)
R397-R399 ... recombination S2Am (S2-state of OEC and QA-)
R400-R471 ... electron transfer from QA to QB
R472-R543 ... electron transfer from QA to QB-
R544-R687 ... exchange of double reduced QB by free plastoquinone molecule from the PQ pool
R688 ... Ox/red PQ and PQH
R689-R700 ... reduction of Pp by Yz in S0
R701-R712 ... reduction of Pp by Yz in S1
R713-R724 ... reduction of Pp by Yz in S2
R725-R736 ... reduction of Pp by Yz in S3
R737-R784 ... formation of the intermediated S-states iS0,1,2, 3
R785-R832 ... electron donation from OEC to YZox during the S0->S1, S1->S2, S2->S3, S3->S0 transitions (Kok cycle)
R833-R850 ... YD oxidation by S3/S2 state of OEC; YDox reduction by S0 state of OEC
R1701-R1750 ... cooperation between 1st and 2nd PSII

498. R498_1_1: iS0YpPeHAmBm_1_1 [compartment_1_1] <=> iS0YpPeHABmm_1_1 [compartment_1_1]
   rate = k1_498 * iS0YpPeHAmBm_1_1 - k2_498 * iS0YpPeHABmm_1_1
   with k1_498 = 5250, k2_498 = 157
499. R499_1_1: S1YPeHAmBm_1_1 [compartment_1_1] <=> S1YPeHABmm_1_1 [compartment_1_1]
   rate = k1_499 * S1YPeHAmBm_1_1 - k2_499 * S1YPeHABmm_1_1
   with k1_499 = 5250, k2_499 = 157
500. R500_1_1: S1YpPeHAmBm_1_1 [compartment_1_1] <=> S1YpPeHABmm_1_1 [compartment_1_1]
   rate = k1_500 * S1YpPeHAmBm_1_1 - k2_500 * S1YpPeHABmm_1_1
   with k1_500 = 5250, k2_500 = 157
501. R501_1_1: iS1YpPeHAmBm_1_1 [compartment_1_1] <=> iS1YpPeHABmm_1_1 [compartment_1_1]
   rate = k1_501 * iS1YpPeHAmBm_1_1 - k2_501 * iS1YpPeHABmm_1_1
   with k1_501 = 5250, k2_501 = 157
502. R502_1_1: S2YPeHAmBm_1_1 [compartment_1_1] <=> S2YPeHABmm_1_1 [compartment_1_1]
   rate = k1_502 * S2YPeHAmBm_1_1 - k2_502 * S2YPeHABmm_1_1
   with k1_502 = 5250, k2_502 = 157
503. R503_1_1: S2YpPeHAmBm_1_1 [compartment_1_1] <=> S2YpPeHABmm_1_1 [compartment_1_1]
   rate = k1_503 * S2YpPeHAmBm_1_1 - k2_503 * S2YpPeHABmm_1_1
   with k1_503 = 5250, k2_503 = 157
504. R504_1_1: iS2YpPeHAmBm_1_1 [compartment_1_1] <=> iS2YpPeHABmm_1_1 [compartment_1_1]
   rate = k1_504 * iS2YpPeHAmBm_1_1 - k2_504 * iS2YpPeHABmm_1_1
   with k1_504 = 5250, k2_504 = 157
505. R505_1_1: S3YPeHAmBm_1_1 [compartment_1_1] <=> S3YPeHABmm_1_1 [compartment_1_1]
   rate = k1_505 * S3YPeHAmBm_1_1 - k2_505 * S3YPeHABmm_1_1
   with k1_505 = 5250, k2_505 = 157
506. R506_1_1: S3YpPeHAmBm_1_1 [compartment_1_1] <=> S3YpPeHABmm_1_1 [compartment_1_1]
   rate = k1_506 * S3YpPeHAmBm_1_1 - k2_506 * S3YpPeHABmm_1_1
   with k1_506 = 5250, k2_506 = 157
507. R507_1_1: iS3YpPeHAmBm_1_1 [compartment_1_1] <=> iS3YpPeHABmm_1_1 [compartment_1_1]
   rate = k1_507 * iS3YpPeHAmBm_1_1 - k2_507 * iS3YpPeHABmm_1_1
   with k1_507 = 5250, k2_507 = 157
508. R508_1_1: S0YPpHAmBm_1_1 [compartment_1_1] <=> S0YPpHmABmm_1_1 [compartment_1_1]
   rate = k1_508 * S0YPpHAmBm_1_1 - k2_508 * S0YPpHmABmm_1_1
   with k1_508 = 5250, k2_508 = 157
509. R509_1_1: S0YpPpHAmBm_1_1 [compartment_1_1] <=> S0YpPpHmABmm_1_1 [compartment_1_1]
   rate = k1_509 * S0YpPpHAmBm_1_1 - k2_509 * S0YpPpHmABmm_1_1
   with k1_509 = 5250, k2_509 = 157
510. R510_1_1: iS0YpPpHAmBm_1_1 [compartment_1_1] <=> iS0YpPpHmABmm_1_1 [compartment_1_1]
   rate = k1_510 * iS0YpPpHAmBm_1_1 - k2_510 * iS0YpPpHmABmm_1_1
   with k1_510 = 5250, k2_510 = 157
511. R511_1_1: S1YPpHAmBm_1_1 [compartment_1_1] <=> S1YPpHmABmm_1_1 [compartment_1_1]
   rate = k1_511 * S1YPpHAmBm_1_1 - k2_511 * S1YPpHmABmm_1_1
   with k1_511 = 5250, k2_511 = 157
512. R512_1_1: S1YpPpHAmBm_1_1 [compartment_1_1] <=> S1YpPpHmABmm_1_1 [compartment_1_1]
   rate = k1_512 * S1YpPpHAmBm_1_1 - k2_512 * S1YpPpHmABmm_1_1
   with k1_512 = 5250, k2_512 = 157
513. R513_1_1: iS1YpPpHAmBm_1_1 [compartment_1_1] <=> iS1YpPpHmABmm_1_1 [compartment_1_1]
   rate = k1_513 * iS1YpPpHAmBm_1_1 - k2_513 * iS1YpPpHmABmm_1_1
   with k1_513 = 5250, k2_513 = 157
514. R514_1_1: S2YPpHAmBm_1_1 [compartment_1_1] <=> S2YPpHmABmm_1_1 [compartment_1_1]
   rate = k1_514 * S2YPpHAmBm_1_1 - k2_514 * S2YPpHmABmm_1_1
   with k1_514 = 5250, k2_514 = 157
515. R515_1_1: S2YpPpHAmBm_1_1 [compartment_1_1] <=> S2YpPpHmABmm_1_1 [compartment_1_1]
   rate = k1_515 * S2YpPpHAmBm_1_1 - k2_515 * S2YpPpHmABmm_1_1
   with k1_515 = 5250, k2_515 = 157
516. R516_1_1: iS2YpPpHAmBm_1_1 [compartment_1_1] <=> iS2YpPpHmABmm_1_1 [compartment_1_1]
   rate = k1_516 * iS2YpPpHAmBm_1_1 - k2_516 * iS2YpPpHmABmm_1_1
   with k1_516 = 5250, k2_516 = 157
517. R517_1_1: S3YPpHAmBm_1_1 [compartment_1_1] <=> S3YPpHmABmm_1_1 [compartment_1_1]
   rate = k1_517 * S3YPpHAmBm_1_1 - k2_517 * S3YPpHmABmm_1_1
   with k1_517 = 5250, k2_517 = 157
518. R518_1_1: S3YpPpHAmBm_1_1 [compartment_1_1] <=> S3YpPpHmABmm_1_1 [compartment_1_1]
   rate = k1_518 * S3YpPpHAmBm_1_1 - k2_518 * S3YpPpHmABmm_1_1
   with k1_518 = 5250, k2_518 = 157
519. R519_1_1: iS3YpPpHAmBm_1_1 [compartment_1_1] <=> iS3YpPpHmABmm_1_1 [compartment_1_1]
   rate = k1_519 * iS3YpPpHAmBm_1_1 - k2_519 * iS3YpPpHmABmm_1_1
   with k1_519 = 5250, k2_519 = 157
520. R520_1_1: S0YPHmAmBm_1_1 [compartment_1_1] <=> S0YPHmABmm_1_1 [compartment_1_1]
   rate = k1_520 * S0YPHmAmBm_1_1 - k2_520 * S0YPHmABmm_1_1
   with k1_520 = 5250, k2_520 = 157
521. R521_1_1: S0YpPHmAmBm_1_1 [compartment_1_1] <=> S0YpPHmABmm_1_1 [compartment_1_1]
   rate = k1_521 * S0YpPHmAmBm_1_1 - k2_521 * S0YpPHmABmm_1_1
   with k1_521 = 5250, k2_521 = 157
522. R522_1_1: iS0YpPHmAmBm_1_1 [compartment_1_1] <=> iS0YpPHmABmm_1_1 [compartment_1_1]
   rate = k1_522 * iS0YpPHmAmBm_1_1 - k2_522 * iS0YpPHmABmm_1_1
   with k1_522 = 5250, k2_522 = 157
523. R523_1_1: S1YPHmAmBm_1_1 [compartment_1_1] <=> S1YPHmABmm_1_1 [compartment_1_1]
   rate = k1_523 * S1YPHmAmBm_1_1 - k2_523 * S1YPHmABmm_1_1
   with k1_523 = 5250, k2_523 = 157
524. R524_1_1: S1YpPHmAmBm_1_1 [compartment_1_1] <=> S1YpPHmABmm_1_1 [compartment_1_1]
   rate = k1_524 * S1YpPHmAmBm_1_1 - k2_524 * S1YpPHmABmm_1_1
   with k1_524 = 5250, k2_524 = 157
525. R525_1_1: iS1YpPHmAmBm_1_1 [compartment_1_1] <=> iS1YpPHmABmm_1_1 [compartment_1_1]
   rate = k1_525 * iS1YpPHmAmBm_1_1 - k2_525 * iS1YpPHmABmm_1_1
   with k1_525 = 5250, k2_525 = 157
526. R526_1_1: S2YPHmAmBm_1_1 [compartment_1_1] <=> S2YPHmABmm_1_1 [compartment_1_1]
   rate = k1_526 * S2YPHmAmBm_1_1 - k2_526 * S2YPHmABmm_1_1
   with k1_526 = 5250, k2_526 = 157
527. R527_1_1: S2YpPHmAmBm_1_1 [compartment_1_1] <=> S2YpPHmABmm_1_1 [compartment_1_1]
   rate = k1_527 * S2YpPHmAmBm_1_1 - k2_527 * S2YpPHmABmm_1_1
   with k1_527 = 5250, k2_527 = 157
528. R528_1_1: iS2YpPHmAmBm_1_1 [compartment_1_1] <=> iS2YpPHmABmm_1_1 [compartment_1_1]
   rate = k1_528 * iS2YpPHmAmBm_1_1 - k2_528 * iS2YpPHmABmm_1_1
   with k1_528 = 5250, k2_528 = 157
529. R529_1_1: S3YPHmAmBm_1_1 [compartment_1_1] <=> S3YPHmABmm_1_1 [compartment_1_1]
   rate = k1_529 * S3YPHmAmBm_1_1 - k2_529 * S3YPHmABmm_1_1
   with k1_529 = 5250, k2_529 = 157
530. R530_1_1: S3YpPHmAmBm_1_1 [compartment_1_1] <=> S3YpPHmABmm_1_1 [compartment_1_1]
   rate = k1_530 * S3YpPHmAmBm_1_1 - k2_530 * S3YpPHmABmm_1_1
   with k1_530 = 5250, k2_530 = 157
531. R531_1_1: iS3YpPHmAmBm_1_1 [compartment_1_1] <=> iS3YpPHmABmm_1_1 [compartment_1_1]
   rate = k1_531 * iS3YpPHmAmBm_1_1 - k2_531 * iS3YpPHmABmm_1_1
   with k1_531 = 5250, k2_531 = 157
532. R532_1_1: S0YPeHmAmBm_1_1 [compartment_1_1] <=> S0YPeHmABmm_1_1 [compartment_1_1]
   rate = k1_532 * S0YPeHmAmBm_1_1 - k2_532 * S0YPeHmABmm_1_1
   with k1_532 = 5250, k2_532 = 157
533. R533_1_1: S0YpPeHmAmBm_1_1 [compartment_1_1] <=> S0YpPeHmABmm_1_1 [compartment_1_1]
   rate = k1_533 * S0YpPeHmAmBm_1_1 - k2_533 * S0YpPeHmABmm_1_1
   with k1_533 = 5250, k2_533 = 157
534. R534_1_1: iS0YpPeHmAmBm_1_1 [compartment_1_1] <=> iS0YpPeHmABmm_1_1 [compartment_1_1]
   rate = k1_534 * iS0YpPeHmAmBm_1_1 - k2_534 * iS0YpPeHmABmm_1_1
   with k1_534 = 5250, k2_534 = 157
535. R535_1_1: S1YPeHmAmBm_1_1 [compartment_1_1] <=> S1YPeHmABmm_1_1 [compartment_1_1]
   rate = k1_535 * S1YPeHmAmBm_1_1 - k2_535 * S1YPeHmABmm_1_1
   with k1_535 = 5250, k2_535 = 157
536. R536_1_1: S1YpPeHmAmBm_1_1 [compartment_1_1] <=> S1YpPeHmABmm_1_1 [compartment_1_1]
   rate = k1_536 * S1YpPeHmAmBm_1_1 - k2_536 * S1YpPeHmABmm_1_1
   with k1_536 = 5250, k2_536 = 157
537. R537_1_1: iS1YpPeHmAmBm_1_1 [compartment_1_1] <=> iS1YpPeHmABmm_1_1 [compartment_1_1]
   rate = k1_537 * iS1YpPeHmAmBm_1_1 - k2_537 * iS1YpPeHmABmm_1_1
   with k1_537 = 5250, k2_537 = 157
538. R538_1_1: S2YPeHmAmBm_1_1 [compartment_1_1] <=> S2YPeHmABmm_1_1 [compartment_1_1]
   rate = k1_538 * S2YPeHmAmBm_1_1 - k2_538 * S2YPeHmABmm_1_1
   with k1_538 = 5250, k2_538 = 157
539. R539_1_1: S2YpPeHmAmBm_1_1 [compartment_1_1] <=> S2YpPeHmABmm_1_1 [compartment_1_1]
   rate = k1_539 * S2YpPeHmAmBm_1_1 - k2_539 * S2YpPeHmABmm_1_1
   with k1_539 = 5250, k2_539 = 157
540. R540_1_1: iS2YpPeHmAmBm_1_1 [compartment_1_1] <=> iS2YpPeHmABmm_1_1 [compartment_1_1]
   rate = k1_540 * iS2YpPeHmAmBm_1_1 - k2_540 * iS2YpPeHmABmm_1_1
   with k1_540 = 5250, k2_540 = 157
541. R541_1_1: S3YPeHmAmBm_1_1 [compartment_1_1] <=> S3YPeHmABmm_1_1 [compartment_1_1]
   rate = k1_541 * S3YPeHmAmBm_1_1 - k2_541 * S3YPeHmABmm_1_1
   with k1_541 = 5250, k2_541 = 157
542. R542_1_1: S3YpPeHmAmBm_1_1 [compartment_1_1] <=> S3YpPeHmABmm_1_1 [compartment_1_1]
   rate = k1_542 * S3YpPeHmAmBm_1_1 - k2_542 * S3YpPeHmABmm_1_1
   with k1_542 = 5250, k2_542 = 157
543. R543_1_1: iS3YpPeHmAmBm_1_1 [compartment_1_1] <=> iS3YpPeHmABmm_1_1 [compartment_1_1]
   rate = k1_543 * iS3YpPeHmAmBm_1_1 - k2_543 * iS3YpPeHmABmm_1_1
   with k1_543 = 5250, k2_543 = 157
544. R544_1_1: S0YPpHABmm_1_1 [compartment_1_1] + PQ_1_1 [compartment_1_1] <=> S0YPpHAB_1_1 [compartment_1_1] + PQH_1_1 [compartment_1_1]
   rate = k1_544 * S0YPpHABmm_1_1 * PQ_1_1 - k2_544 * S0YPpHAB_1_1 * PQH_1_1
   with k1_544 = 250, k2_544 = 2.5
545. R545_1_1: S0YpPpHABmm_1_1 [compartment_1_1] + PQ_1_1 [compartment_1_1] <=> PQH_1_1 [compartment_1_1] + S0YpPpHAB_1_1 [compartment_1_1]
   rate = k1_545 * S0YpPpHABmm_1_1 * PQ_1_1 - k2_545 * S0YpPpHAB_1_1 * PQH_1_1
   with k1_545 = 250, k2_545 = 2.5
546. R546_1_1: iS0YpPpHABmm_1_1 [compartment_1_1] + PQ_1_1 [compartment_1_1] <=> PQH_1_1 [compartment_1_1] + iS0YpPpHAB_1_1 [compartment_1_1]
   rate = k1_546 * iS0YpPpHABmm_1_1 * PQ_1_1 - k2_546 * iS0YpPpHAB_1_1 * PQH_1_1
   with k1_546 = 250, k2_546 = 2.5
547. R547_1_1: S1YPpHABmm_1_1 [compartment_1_1] + PQ_1_1 [compartment_1_1] <=> PQH_1_1 [compartment_1_1] + S1YPpHAB_1_1 [compartment_1_1]
   rate = k1_547 * S1YPpHABmm_1_1 * PQ_1_1 - k2_547 * S1YPpHAB_1_1 * PQH_1_1
   with k1_547 = 250, k2_547 = 2.5
548. R548_1_1: S1YpPpHABmm_1_1 [compartment_1_1] + PQ_1_1 [compartment_1_1] <=> PQH_1_1 [compartment_1_1] + S1YpPpHAB_1_1 [compartment_1_1]
   rate = k1_548 * S1YpPpHABmm_1_1 * PQ_1_1 - k2_548 * S1YpPpHAB_1_1 * PQH_1_1
   with k1_548 = 250, k2_548 = 2.5
549. R549_1_1: iS1YpPpHABmm_1_1 [compartment_1_1] + PQ_1_1 [compartment_1_1] <=> PQH_1_1 [compartment_1_1] + iS1YpPpHAB_1_1 [compartment_1_1]
   rate = k1_549 * iS1YpPpHABmm_1_1 * PQ_1_1 - k2_549 * iS1YpPpHAB_1_1 * PQH_1_1
   with k1_549 = 250, k2_549 = 2.5
550. R550_1_1: S2YPpHABmm_1_1 [compartment_1_1] + PQ_1_1 [compartment_1_1] <=> PQH_1_1 [compartment_1_1] + S2YPpHAB_1_1 [compartment_1_1]
   rate = k1_550 * S2YPpHABmm_1_1 * PQ_1_1 - k2_550 * S2YPpHAB_1_1 * PQH_1_1
   with k1_550 = 250, k2_550 = 2.5
551. R551_1_1: S2YpPpHABmm_1_1 [compartment_1_1] + PQ_1_1 [compartment_1_1] <=> PQH_1_1 [compartment_1_1] + S2YpPpHAB_1_1 [compartment_1_1]
   rate = k1_551 * S2YpPpHABmm_1_1 * PQ_1_1 - k2_551 * S2YpPpHAB_1_1 * PQH_1_1
   with k1_551 = 250, k2_551 = 2.5
552. R552_1_1: iS2YpPpHABmm_1_1 [compartment_1_1] + PQ_1_1 [compartment_1_1] <=> PQH_1_1 [compartment_1_1] + iS2YpPpHAB_1_1 [compartment_1_1]
   rate = k1_552 * iS2YpPpHABmm_1_1 * PQ_1_1 - k2_552 * iS2YpPpHAB_1_1 * PQH_1_1
   with k1_552 = 250, k2_552 = 2.5
553. R553_1_1: S3YPpHABmm_1_1 [compartment_1_1] + PQ_1_1 [compartment_1_1] <=> PQH_1_1 [compartment_1_1] + S3YPpHAB_1_1 [compartment_1_1]
   rate = k1_553 * S3YPpHABmm_1_1 * PQ_1_1 - k2_553 * S3YPpHAB_1_1 * PQH_1_1
   with k1_553 = 250, k2_553 = 2.5
554. R554_1_1: S3YpPpHABmm_1_1 [compartment_1_1] + PQ_1_1 [compartment_1_1] <=> PQH_1_1 [compartment_1_1] + S3YpPpHAB_1_1 [compartment_1_1]
   rate = k1_554 * S3YpPpHABmm_1_1 * PQ_1_1 - k2_554 * S3YpPpHAB_1_1 * PQH_1_1
   with k1_554 = 250, k2_554 = 2.5
555. R555_1_1: iS3YpPpHABmm_1_1 [compartment_1_1] + PQ_1_1 [compartment_1_1] <=> PQH_1_1 [compartment_1_1] + iS3YpPpHAB_1_1 [compartment_1_1]
   rate = k1_555 * iS3YpPpHABmm_1_1 * PQ_1_1 - k2_555 * iS3YpPpHAB_1_1 * PQH_1_1
   with k1_555 = 250, k2_555 = 2.5
556. R556_1_1: S0YPHABmm_1_1 [compartment_1_1] + PQ_1_1 [compartment_1_1] <=> S0YPHAB_1_1 [compartment_1_1] + PQH_1_1 [compartment_1_1]
   rate = k1_556 * S0YPHABmm_1_1 * PQ_1_1 - k2_556 * S0YPHAB_1_1 * PQH_1_1
   with k1_556 = 250, k2_556 = 2.5
557. R557_1_1: S0YpPHABmm_1_1 [compartment_1_1] + PQ_1_1 [compartment_1_1] <=> S0YpPHAB_1_1 [compartment_1_1] + PQH_1_1 [compartment_1_1]
   rate = k1_557 * S0YpPHABmm_1_1 * PQ_1_1 - k2_557 * S0YpPHAB_1_1 * PQH_1_1
   with k1_557 = 250, k2_557 = 2.5
558. R558_1_1: iS0YpPHABmm_1_1 [compartment_1_1] + PQ_1_1 [compartment_1_1] <=> iS0YpPHAB_1_1 [compartment_1_1] + PQH_1_1 [compartment_1_1]
   rate = k1_558 * iS0YpPHABmm_1_1 * PQ_1_1 - k2_558 * iS0YpPHAB_1_1 * PQH_1_1
   with k1_558 = 250, k2_558 = 2.5
559. R559_1_1: S1YPHABmm_1_1 [compartment_1_1] + PQ_1_1 [compartment_1_1] <=> S1YPHAB_1_1 [compartment_1_1] + PQH_1_1 [compartment_1_1]
   rate = k1_559 * S1YPHABmm_1_1 * PQ_1_1 - k2_559 * S1YPHAB_1_1 * PQH_1_1
   with k1_559 = 250, k2_559 = 2.5
560. R560_1_1: S1YpPHABmm_1_1 [compartment_1_1] + PQ_1_1 [compartment_1_1] <=> S1YpPHAB_1_1 [compartment_1_1] + PQH_1_1 [compartment_1_1]
   rate = k1_560 * S1YpPHABmm_1_1 * PQ_1_1 - k2_560 * S1YpPHAB_1_1 * PQH_1_1
   with k1_560 = 250, k2_560 = 2.5
561. R561_1_1: iS1YpPHABmm_1_1 [compartment_1_1] + PQ_1_1 [compartment_1_1] <=> iS1YpPHAB_1_1 [compartment_1_1] + PQH_1_1 [compartment_1_1]
   rate = k1_561 * iS1YpPHABmm_1_1 * PQ_1_1 - k2_561 * iS1YpPHAB_1_1 * PQH_1_1
   with k1_561 = 250, k2_561 = 2.5
562. R562_1_1: S2YPHABmm_1_1 [compartment_1_1] + PQ_1_1 [compartment_1_1] <=> S2YPHAB_1_1 [compartment_1_1] + PQH_1_1 [compartment_1_1]
   rate = k1_562 * S2YPHABmm_1_1 * PQ_1_1 - k2_562 * S2YPHAB_1_1 * PQH_1_1
   with k1_562 = 250, k2_562 = 2.5
563. R563_1_1: S2YpPHABmm_1_1 [compartment_1_1] + PQ_1_1 [compartment_1_1] <=> S2YpPHAB_1_1 [compartment_1_1] + PQH_1_1 [compartment_1_1]
   rate = k1_563 * S2YpPHABmm_1_1 * PQ_1_1 - k2_563 * S2YpPHAB_1_1 * PQH_1_1
   with k1_563 = 250, k2_563 = 2.5
564. R564_1_1: iS2YpPHABmm_1_1 [compartment_1_1] + PQ_1_1 [compartment_1_1] <=> iS2YpPHAB_1_1 [compartment_1_1] + PQH_1_1 [compartment_1_1]
   rate = k1_564 * iS2YpPHABmm_1_1 * PQ_1_1 - k2_564 * iS2YpPHAB_1_1 * PQH_1_1
   with k1_564 = 250, k2_564 = 2.5
565. R565_1_1: S3YPHABmm_1_1 [compartment_1_1] + PQ_1_1 [compartment_1_1] <=> S3YPHAB_1_1 [compartment_1_1] + PQH_1_1 [compartment_1_1]
   rate = k1_565 * S3YPHABmm_1_1 * PQ_1_1 - k2_565 * S3YPHAB_1_1 * PQH_1_1
   with k1_565 = 250, k2_565 = 2.5
566. R566_1_1: S3YpPHABmm_1_1 [compartment_1_1] + PQ_1_1 [compartment_1_1] <=> S3YpPHAB_1_1 [compartment_1_1] + PQH_1_1 [compartment_1_1]
   rate = k1_566 * S3YpPHABmm_1_1 * PQ_1_1 - k2_566 * S3YpPHAB_1_1 * PQH_1_1
   with k1_566 = 250, k2_566 = 2.5
567. R567_1_1: iS3YpPHABmm_1_1 [compartment_1_1] + PQ_1_1 [compartment_1_1] <=> iS3YpPHAB_1_1 [compartment_1_1] + PQH_1_1 [compartment_1_1]
   rate = k1_567 * iS3YpPHABmm_1_1 * PQ_1_1 - k2_567 * iS3YpPHAB_1_1 * PQH_1_1
   with k1_567 = 250, k2_567 = 2.5
568. R568_1_1: S0YPeHABmm_1_1 [compartment_1_1] + PQ_1_1 [compartment_1_1] <=> S0YPeHAB_1_1 [compartment_1_1] + PQH_1_1 [compartment_1_1]
   rate = k1_568 * S0YPeHABmm_1_1 * PQ_1_1 - k2_568 * S0YPeHAB_1_1 * PQH_1_1
   with k1_568 = 250, k2_568 = 2.5
569. R569_1_1: S0YpPeHABmm_1_1 [compartment_1_1] + PQ_1_1 [compartment_1_1] <=> S0YpPeHAB_1_1 [compartment_1_1] + PQH_1_1 [compartment_1_1]
   rate = k1_569 * S0YpPeHABmm_1_1 * PQ_1_1 - k2_569 * S0YpPeHAB_1_1 * PQH_1_1
   with k1_569 = 250, k2_569 = 2.5
570. R570_1_1: iS0YpPeHABmm_1_1 [compartment_1_1] + PQ_1_1 [compartment_1_1] <=> iS0YpPeHAB_1_1 [compartment_1_1] + PQH_1_1 [compartment_1_1]
   rate = k1_570 * iS0YpPeHABmm_1_1 * PQ_1_1 - k2_570 * iS0YpPeHAB_1_1 * PQH_1_1
   with k1_570 = 250, k2_570 = 2.5
571. R571_1_1: S1YPeHABmm_1_1 [compartment_1_1] + PQ_1_1 [compartment_1_1] <=> S1YPeHAB_1_1 [compartment_1_1] + PQH_1_1 [compartment_1_1]
   rate = k1_571 * S1YPeHABmm_1_1 * PQ_1_1 - k2_571 * S1YPeHAB_1_1 * PQH_1_1
   with k1_571 = 250, k2_571 = 2.5
572. R572_1_1: S1YpPeHABmm_1_1 [compartment_1_1] + PQ_1_1 [compartment_1_1] <=> S1YpPeHAB_1_1 [compartment_1_1] + PQH_1_1 [compartment_1_1]
   rate = k1_572 * S1YpPeHABmm_1_1 * PQ_1_1 - k2_572 * S1YpPeHAB_1_1 * PQH_1_1
   with k1_572 = 250, k2_572 = 2.5
573. R573_1_1: iS1YpPeHABmm_1_1 [compartment_1_1] + PQ_1_1 [compartment_1_1] <=> iS1YpPeHAB_1_1 [compartment_1_1] + PQH_1_1 [compartment_1_1]
   rate = k1_573 * iS1YpPeHABmm_1_1 * PQ_1_1 - k2_573 * iS1YpPeHAB_1_1 * PQH_1_1
   with k1_573 = 250, k2_573 = 2.5
574. R574_1_1: S2YPeHABmm_1_1 [compartment_1_1] + PQ_1_1 [compartment_1_1] <=> S2YPeHAB_1_1 [compartment_1_1] + PQH_1_1 [compartment_1_1]
   rate = k1_574 * S2YPeHABmm_1_1 * PQ_1_1 - k2_574 * S2YPeHAB_1_1 * PQH_1_1
   with k1_574 = 250, k2_574 = 2.5
575. R575_1_1: S2YpPeHABmm_1_1 [compartment_1_1] + PQ_1_1 [compartment_1_1] <=> S2YpPeHAB_1_1 [compartment_1_1] + PQH_1_1 [compartment_1_1]
   rate = k1_575 * S2YpPeHABmm_1_1 * PQ_1_1 - k2_575 * S2YpPeHAB_1_1 * PQH_1_1
   with k1_575 = 250, k2_575 = 2.5
576. R576_1_1: iS2YpPeHABmm_1_1 [compartment_1_1] + PQ_1_1 [compartment_1_1] <=> iS2YpPeHAB_1_1 [compartment_1_1] + PQH_1_1 [compartment_1_1]
   rate = k1_576 * iS2YpPeHABmm_1_1 * PQ_1_1 - k2_576 * iS2YpPeHAB_1_1 * PQH_1_1
   with k1_576 = 250, k2_576 = 2.5
577. R577_1_1: S3YPeHABmm_1_1 [compartment_1_1] + PQ_1_1 [compartment_1_1] <=> S3YPeHAB_1_1 [compartment_1_1] + PQH_1_1 [compartment_1_1]
   rate = k1_577 * S3YPeHABmm_1_1 * PQ_1_1 - k2_577 * S3YPeHAB_1_1 * PQH_1_1
   with k1_577 = 250, k2_577 = 2.5
578. R578_1_1: S3YpPeHABmm_1_1 [compartment_1_1] + PQ_1_1 [compartment_1_1] <=> S3YpPeHAB_1_1 [compartment_1_1] + PQH_1_1 [compartment_1_1]
   rate = k1_578 * S3YpPeHABmm_1_1 * PQ_1_1 - k2_578 * S3YpPeHAB_1_1 * PQH_1_1
   with k1_578 = 250, k2_578 = 2.5
579. R579_1_1: iS3YpPeHABmm_1_1 [compartment_1_1] + PQ_1_1 [compartment_1_1] <=> iS3YpPeHAB_1_1 [compartment_1_1] + PQH_1_1 [compartment_1_1]
   rate = k1_579 * iS3YpPeHABmm_1_1 * PQ_1_1 - k2_579 * iS3YpPeHAB_1_1 * PQH_1_1
   with k1_579 = 250, k2_579 = 2.5
580. R580_1_1: S0YPpHmABmm_1_1 [compartment_1_1] + PQ_1_1 [compartment_1_1] <=> S0YPpHmAB_1_1 [compartment_1_1] + PQH_1_1 [compartment_1_1]
   rate = k1_580 * S0YPpHmABmm_1_1 * PQ_1_1 - k2_580 * S0YPpHmAB_1_1 * PQH_1_1
   with k1_580 = 250, k2_580 = 2.5
581. R581_1_1: S0YpPpHmABmm_1_1 [compartment_1_1] + PQ_1_1 [compartment_1_1] <=> S0YpPpHmAB_1_1 [compartment_1_1] + PQH_1_1 [compartment_1_1]
   rate = k1_581 * S0YpPpHmABmm_1_1 * PQ_1_1 - k2_581 * S0YpPpHmAB_1_1 * PQH_1_1
   with k1_581 = 250, k2_581 = 2.5
582. R582_1_1: iS0YpPpHmABmm_1_1 [compartment_1_1] + PQ_1_1 [compartment_1_1] <=> iS0YpPpHmAB_1_1 [compartment_1_1] + PQH_1_1 [compartment_1_1]
   rate = k1_582 * iS0YpPpHmABmm_1_1 * PQ_1_1 - k2_582 * iS0YpPpHmAB_1_1 * PQH_1_1
   with k1_582 = 250, k2_582 = 2.5
583. R583_1_1: S1YPpHmABmm_1_1 [compartment_1_1] + PQ_1_1 [compartment_1_1] <=> S1YPpHmAB_1_1 [compartment_1_1] + PQH_1_1 [compartment_1_1]
   rate = k1_583 * S1YPpHmABmm_1_1 * PQ_1_1 - k2_583 * S1YPpHmAB_1_1 * PQH_1_1
   with k1_583 = 250, k2_583 = 2.5
584. R584_1_1: S1YpPpHmABmm_1_1 [compartment_1_1] + PQ_1_1 [compartment_1_1] <=> S1YpPpHmAB_1_1 [compartment_1_1] + PQH_1_1 [compartment_1_1]
   rate = k1_584 * S1YpPpHmABmm_1_1 * PQ_1_1 - k2_584 * S1YpPpHmAB_1_1 * PQH_1_1
   with k1_584 = 250, k2_584 = 2.5
585. R585_1_1: iS1YpPpHmABmm_1_1 [compartment_1_1] + PQ_1_1 [compartment_1_1] <=> iS1YpPpHmAB_1_1 [compartment_1_1] + PQH_1_1 [compartment_1_1]
   rate = k1_585 * iS1YpPpHmABmm_1_1 * PQ_1_1 - k2_585 * iS1YpPpHmAB_1_1 * PQH_1_1
   with k1_585 = 250, k2_585 = 2.5
586. R586_1_1: S2YPpHmABmm_1_1 [compartment_1_1] + PQ_1_1 [compartment_1_1] <=> S2YPpHmAB_1_1 [compartment_1_1] + PQH_1_1 [compartment_1_1]
   rate = k1_586 * S2YPpHmABmm_1_1 * PQ_1_1 - k2_586 * S2YPpHmAB_1_1 * PQH_1_1
   with k1_586 = 250, k2_586 = 2.5
587. R587_1_1: S2YpPpHmABmm_1_1 [compartment_1_1] + PQ_1_1 [compartment_1_1] <=> S2YpPpHmAB_1_1 [compartment_1_1] + PQH_1_1 [compartment_1_1]
   rate = k1_587 * S2YpPpHmABmm_1_1 * PQ_1_1 - k2_587 * S2YpPpHmAB_1_1 * PQH_1_1
   with k1_587 = 250, k2_587 = 2.5
588. R588_1_1: iS2YpPpHmABmm_1_1 [compartment_1_1] + PQ_1_1 [compartment_1_1] <=> iS2YpPpHmAB_1_1 [compartment_1_1] + PQH_1_1 [compartment_1_1]
   rate = k1_588 * iS2YpPpHmABmm_1_1 * PQ_1_1 - k2_588 * iS2YpPpHmAB_1_1 * PQH_1_1
   with k1_588 = 250, k2_588 = 2.5
589. R589_1_1: S3YPpHmABmm_1_1 [compartment_1_1] + PQ_1_1 [compartment_1_1] <=> S3YPpHmAB_1_1 [compartment_1_1] + PQH_1_1 [compartment_1_1]
   rate = k1_589 * S3YPpHmABmm_1_1 * PQ_1_1 - k2_589 * S3YPpHmAB_1_1 * PQH_1_1
   with k1_589 = 250, k2_589 = 2.5
590. R590_1_1: S3YpPpHmABmm_1_1 [compartment_1_1] + PQ_1_1 [compartment_1_1] <=> S3YpPpHmAB_1_1 [compartment_1_1] + PQH_1_1 [compartment_1_1]
   rate = k1_590 * S3YpPpHmABmm_1_1 * PQ_1_1 - k2_590 * S3YpPpHmAB_1_1 * PQH_1_1
   with k1_590 = 250, k2_590 = 2.5
591. R591_1_1: iS3YpPpHmABmm_1_1 [compartment_1_1] + PQ_1_1 [compartment_1_1] <=> iS3YpPpHmAB_1_1 [compartment_1_1] + PQH_1_1 [compartment_1_1]
   rate = k1_591 * iS3YpPpHmABmm_1_1 * PQ_1_1 - k2_591 * iS3YpPpHmAB_1_1 * PQH_1_1
   with k1_591 = 250, k2_591 = 2.5
592. R592_1_1: S0YPpHAmBmm_1_1 [compartment_1_1] + PQ_1_1 [compartment_1_1] <=> S0YPpHAmB_1_1 [compartment_1_1] + PQH_1_1 [compartment_1_1]
   rate = k1_592 * S0YPpHAmBmm_1_1 * PQ_1_1 - k2_592 * S0YPpHAmB_1_1 * PQH_1_1
   with k1_592 = 250, k2_592 = 2.5
593. R593_1_1: S0YpPpHAmBmm_1_1 [compartment_1_1] + PQ_1_1 [compartment_1_1] <=> S0YpPpHAmB_1_1 [compartment_1_1] + PQH_1_1 [compartment_1_1]
   rate = k1_593 * S0YpPpHAmBmm_1_1 * PQ_1_1 - k2_593 * S0YpPpHAmB_1_1 * PQH_1_1
   with k1_593 = 250, k2_593 = 2.5
594. R594_1_1: iS0YpPpHAmBmm_1_1 [compartment_1_1] + PQ_1_1 [compartment_1_1] <=> iS0YpPpHAmB_1_1 [compartment_1_1] + PQH_1_1 [compartment_1_1]
   rate = k1_594 * iS0YpPpHAmBmm_1_1 * PQ_1_1 - k2_594 * iS0YpPpHAmB_1_1 * PQH_1_1
   with k1_594 = 250, k2_594 = 2.5
595. R595_1_1: S1YPpHAmBmm_1_1 [compartment_1_1] + PQ_1_1 [compartment_1_1] <=> S1YPpHAmB_1_1 [compartment_1_1] + PQH_1_1 [compartment_1_1]
   rate = k1_595 * S1YPpHAmBmm_1_1 * PQ_1_1 - k2_595 * S1YPpHAmB_1_1 * PQH_1_1
   with k1_595 = 250, k2_595 = 2.5
596. R596_1_1: S1YpPpHAmBmm_1_1 [compartment_1_1] + PQ_1_1 [compartment_1_1] <=> S1YpPpHAmB_1_1 [compartment_1_1] + PQH_1_1 [compartment_1_1]
   rate = k1_596 * S1YpPpHAmBmm_1_1 * PQ_1_1 - k2_596 * S1YpPpHAmB_1_1 * PQH_1_1
   with k1_596 = 250, k2_596 = 2.5
597. R597_1_1: iS1YpPpHAmBmm_1_1 [compartment_1_1] + PQ_1_1 [compartment_1_1] <=> iS1YpPpHAmB_1_1 [compartment_1_1] + PQH_1_1 [compartment_1_1]
   rate = k1_597 * iS1YpPpHAmBmm_1_1 * PQ_1_1 - k2_597 * iS1YpPpHAmB_1_1 * PQH_1_1
   with k1_597 = 250, k2_597 = 2.5
598. R598_1_1: S2YPpHAmBmm_1_1 [compartment_1_1] + PQ_1_1 [compartment_1_1] <=> S2YPpHAmB_1_1 [compartment_1_1] + PQH_1_1 [compartment_1_1]
   rate = k1_598 * S2YPpHAmBmm_1_1 * PQ_1_1 - k2_598 * S2YPpHAmB_1_1 * PQH_1_1
   with k1_598 = 250, k2_598 = 2.5
599. R599_1_1: S2YpPpHAmBmm_1_1 [compartment_1_1] + PQ_1_1 [compartment_1_1] <=> S2YpPpHAmB_1_1 [compartment_1_1] + PQH_1_1 [compartment_1_1]
   rate = k1_599 * S2YpPpHAmBmm_1_1 * PQ_1_1 - k2_599 * S2YpPpHAmB_1_1 * PQH_1_1
   with k1_599 = 250, k2_599 = 2.5
600. R600_1_1: iS2YpPpHAmBmm_1_1 [compartment_1_1] + PQ_1_1 [compartment_1_1] <=> iS2YpPpHAmB_1_1 [compartment_1_1] + PQH_1_1 [compartment_1_1]
   rate = k1_600 * iS2YpPpHAmBmm_1_1 * PQ_1_1 - k2_600 * iS2YpPpHAmB_1_1 * PQH_1_1
   with k1_600 = 250, k2_600 = 2.5
601. R601_1_1: S3YPpHAmBmm_1_1 [compartment_1_1] + PQ_1_1 [compartment_1_1] <=> S3YPpHAmB_1_1 [compartment_1_1] + PQH_1_1 [compartment_1_1]
   rate = k1_601 * S3YPpHAmBmm_1_1 * PQ_1_1 - k2_601 * S3YPpHAmB_1_1 * PQH_1_1
   with k1_601 = 250, k2_601 = 2.5
602. R602_1_1: S3YpPpHAmBmm_1_1 [compartment_1_1] + PQ_1_1 [compartment_1_1] <=> S3YpPpHAmB_1_1 [compartment_1_1] + PQH_1_1 [compartment_1_1]
   rate = k1_602 * S3YpPpHAmBmm_1_1 * PQ_1_1 - k2_602 * S3YpPpHAmB_1_1 * PQH_1_1
   with k1_602 = 250, k2_602 = 2.5
603. R603_1_1: iS3YpPpHAmBmm_1_1 [compartment_1_1] + PQ_1_1 [compartment_1_1] <=> iS3YpPpHAmB_1_1 [compartment_1_1] + PQH_1_1 [compartment_1_1]
   rate = k1_603 * iS3YpPpHAmBmm_1_1 * PQ_1_1 - k2_603 * iS3YpPpHAmB_1_1 * PQH_1_1
   with k1_603 = 250, k2_603 = 2.5
604. R604_1_1: S0YPHAmBmm_1_1 [compartment_1_1] + PQ_1_1 [compartment_1_1] <=> S0YPHAmB_1_1 [compartment_1_1] + PQH_1_1 [compartment_1_1]
   rate = k1_604 * S0YPHAmBmm_1_1 * PQ_1_1 - k2_604 * S0YPHAmB_1_1 * PQH_1_1
   with k1_604 = 250, k2_604 = 2.5
605. R605_1_1: S0YpPHAmBmm_1_1 [compartment_1_1] + PQ_1_1 [compartment_1_1] <=> S0YpPHAmB_1_1 [compartment_1_1] + PQH_1_1 [compartment_1_1]
   rate = k1_605 * S0YpPHAmBmm_1_1 * PQ_1_1 - k2_605 * S0YpPHAmB_1_1 * PQH_1_1
   with k1_605 = 250, k2_605 = 2.5
606. R606_1_1: iS0YpPHAmBmm_1_1 [compartment_1_1] + PQ_1_1 [compartment_1_1] <=> iS0YpPHAmB_1_1 [compartment_1_1] + PQH_1_1 [compartment_1_1]
   rate = k1_606 * iS0YpPHAmBmm_1_1 * PQ_1_1 - k2_606 * iS0YpPHAmB_1_1 * PQH_1_1
   with k1_606 = 250, k2_606 = 2.5
607. R607_1_1: S1YPHAmBmm_1_1 [compartment_1_1] + PQ_1_1 [compartment_1_1] <=> S1YPHAmB_1_1 [compartment_1_1] + PQH_1_1 [compartment_1_1]
   rate = k1_607 * S1YPHAmBmm_1_1 * PQ_1_1 - k2_607 * S1YPHAmB_1_1 * PQH_1_1
   with k1_607 = 250, k2_607 = 2.5
608. R608_1_1: S1YpPHAmBmm_1_1 [compartment_1_1] + PQ_1_1 [compartment_1_1] <=> S1YpPHAmB_1_1 [compartment_1_1] + PQH_1_1 [compartment_1_1]
   rate = k1_608 * S1YpPHAmBmm_1_1 * PQ_1_1 - k2_608 * S1YpPHAmB_1_1 * PQH_1_1
   with k1_608 = 250, k2_608 = 2.5
609. R609_1_1: iS1YpPHAmBmm_1_1 [compartment_1_1] + PQ_1_1 [compartment_1_1] <=> iS1YpPHAmB_1_1 [compartment_1_1] + PQH_1_1 [compartment_1_1]
   rate = k1_609 * iS1YpPHAmBmm_1_1 * PQ_1_1 - k2_609 * iS1YpPHAmB_1_1 * PQH_1_1
   with k1_609 = 250, k2_609 = 2.5
610. R610_1_1: S2YPHAmBmm_1_1 [compartment_1_1] + PQ_1_1 [compartment_1_1] <=> S2YPHAmB_1_1 [compartment_1_1] + PQH_1_1 [compartment_1_1]
   rate = k1_610 * S2YPHAmBmm_1_1 * PQ_1_1 - k2_610 * S2YPHAmB_1_1 * PQH_1_1
   with k1_610 = 250, k2_610 = 2.5
611. R611_1_1: S2YpPHAmBmm_1_1 [compartment_1_1] + PQ_1_1 [compartment_1_1] <=> S2YpPHAmB_1_1 [compartment_1_1] + PQH_1_1 [compartment_1_1]
   rate = k1_611 * S2YpPHAmBmm_1_1 * PQ_1_1 - k2_611 * S2YpPHAmB_1_1 * PQH_1_1
   with k1_611 = 250, k2_611 = 2.5
612. R612_1_1: iS2YpPHAmBmm_1_1 [compartment_1_1] + PQ_1_1 [compartment_1_1] <=> iS2YpPHAmB_1_1 [compartment_1_1] + PQH_1_1 [compartment_1_1]
   rate = k1_612 * iS2YpPHAmBmm_1_1 * PQ_1_1 - k2_612 * iS2YpPHAmB_1_1 * PQH_1_1
   with k1_612 = 250, k2_612 = 2.5